Organism: Spinacia oleracea (Spinach)

Member: Formate--tetrahydrofolate ligase, UniProt P28723, EC 6.3.4.3
  (6S)-5,6,7,8-tetrahydrofolate + formate + ATP = (6R)-10-formyltetrahydrofolate + ADP + phosphate [RHEA:20221]

Pathway: tetrahydrofolate interconversion (one-carbon metabolism) in Spinacia oleracea (Spinach).
